Curated chemical-gene interactions, Comparative Toxicogenomics Database
Organism: Mus musculus

The compound results in increased expression of:
- Ifng (PMID 22403157)

Interactions in context:
- ALDH2 gene mutant form results in decreased metabolism of and results in increased abundance of the compound (PMID 25155611)
- FANCA gene mutant form results in increased susceptibility to the compound (PMID 25155611)
- SLC11A2 protein inhibits the reaction [Ozone results in increased abundance of the compound] (PMID 16905637)

Compound: Aldehydes (MeSH D000447)
